Complex: Vasopressin V2 receptor
Species: Homo sapiens
Database: CORUM
Description: Vasopressin V2 receptors, expressed in the principal cells of the kidney-collecting duct, control water re-absorption (PMID: 19896898).
Synonyms: AVPR2 homodimer
Functions: G protein-coupled receptor signaling pathway; renal water absorption
Disease: X-linked nephrogenic diabetes insipidus (NDI) in humans is frequently caused by misfolded, traffic-defective mutants of the vasopressin V2 receptor (V2R). It has been shown that distinct cell membrane permeable antagonists may rescue function in vitro of several of these mutant V2Rs. For example, the nonpeptide antagonists SR49059, OPC31260, OPC41061 (tolvaptan), and SR121463B (satavaptan) were able to induce maturation and basolateral membrane localization and function in eight out of nine V2R mutants in stably transfected MDCK cells. Another example is the aminoglycoside antibiotic (G418) which rescued a V2R mutant with a premature truncation causing X-linked NDI; addition of this antibiotic to kidney collecting duct cells expressing the E242X V2R mutant increased arginine vasopressin-stimulated cAMP responses. In mutant E242X mice, the G418 compound suppressed the premature stop codon, facilitating protein translation to continue the normal end of the gene, leading to improved urine-concentrating ability. In an in vivo proof-of-principle study, the effect of the peptidomimetic V1AR/V2R antagonist SR49059 to rescue function of R137H, W164S, and des185-193 V2R mutants in patients with NDI was studied. A significant drop in urine production and water intake concurrent with a significant increase in urine osmolarity in response to this particular compound occurred in a subset of patients with NDI. Clinical rescue of functional mutant V2Rs at clinically safe, feasible concentrations has been reported to be most effective with OPC31260 and OPC41061; these compounds are promising candidates to ameliorate the alterations of NDI (PMID: 34830210).
Drugs: Clinical use of a V2 receptor agonist, desmopressin (1-desamino-8-D-AVP), is well established for the central diabetes insipidus to control polyuria (PMID: 23073632). The neurohypophysial hormone vasopressin is essential for a wide range of physiological functions, including water reabsorption, cardiovascular homeostasis, hormone secretion, and social behavior. The actions of AVP are mediated by at least three distinct receptor subtypes: V1a, V1b, and V2 (PMID: 23073632). The V1a/V2 receptor antagonist conivaptan significantly reduced intracranial pressure and cerebral edema after traumatic brain injury (PMID: 23073632). Tolvaptan is a V2 receptor antagonist (PMID: 22375852). Lypressin is a natural vasopressin analogue (the porcine antidiuretic hormone) and differs from vasopressin by one amino acid, Lys instead of Arg at position 8 (PMID: 35328489). Mozavaptan is a vasopressin V2 receptor antagonist. Clinically, mozavaptan may allow hyponatremic patients to be treated by aggressive cancer chemotherapy with platinum-containing drugs. Moreover, the drug may free patients from strict fluid-intake restrictions and thereby improve their quality of life (PMID: 21087977).
Cell line: HEK293 cells
Purification: bioluminescence resonance energy transfer
Reference: PMID 25329164

Subunits (1):
- AVPR2 (arginine vasopressin receptor 2): Vasopressin V2 receptor
